Pathway: dTTP biosynthesis
Organism: Shewanella sp. (strain MR-4)

Class: Pyrimidine metabolism

Member: Thymidylate synthase, gene thyA (Shewmr4_2861), UniProt Q0HG85, EC 2.1.1.45
  dUMP + (6R)-5,10-methylene-5,6,7,8-tetrahydrofolate = 7,8-dihydrofolate + dTMP [RHEA:12104]
  Location: Cytoplasm
  Function: Catalyzes the reductive methylation of 2'-deoxyuridine-5'-monophosphate (dUMP) to 2'-deoxythymidine-5'-monophosphate (dTMP) while utilizing 5,10-methylenetetrahydrofolate (mTHF) as the methyl donor and reductant in the reaction, yielding dihydrofolate (DHF) as a by-product. This enzymatic reaction provides an intracellular de novo source of dTMP, an essential precursor for DNA biosynthesis.
  Evidence for the pathway: by sequence model
